Genomic instability genes in lung and colon adenocarcinoma indicate organ specificity of transcriptomic impact on Copy Number Alterations
Genomic instability genes in lung and colon adenocarcinoma indicate organ specificity of transcriptomic impact on Copy Number Alterations. Chinthalapally V. Rao, et al. Sci Rep. 2022;12:11739. PMC9273645, F2

Pathway analysis of CNA suppressors. The 247 CNA facilitator genes in Supplementary Table did not show significant enrichment in a pathway. The 253 CNA suppressor genes in Supplementary Table were further subcategorized to amplification/insertion CNA suppressors (Supplementary Table ) and deletion CNA suppressors (Supplementary Table ). Amp/ins CNA suppressors include only 23 genes, while deletion CNA suppressors include 253 genes, suggesting that CRC cells with amplification/insertion CNA and deletion CNA are suppressed through different modalities. Deletion CNA suppressor genes show enrichment in the (A) Antigen Presentation Pathway, (B) Interferon signaling pathway, and (C) JAK-STAT signaling pathway, suggesting that CRC cells carrying CIN-associated deletion CNA are targeted by these immune-associated pathways and that they represent an immunosurveillance mechanism of CIN cells in CRC. Purple highlighting indicates particular genes with significant GE-CNA correlations and/or a cluster of such genes in the IPA pathways. Figures were generated with IPA (Ingenuity Pathway Analysis, QIAGEN, Inc., https://www.qiagenbioinformatics.com/products/ingenuity-pathway-analysis).
